AKNAD1: innate immunity interactions
Curated in InnateDB. Organism: Homo sapiens.

- APP physically associates with AKNAD1 (physical association). protein array, PMID 21832049